Target: PITPNM2
Organism: Homo sapiens
Identifier: Q9BZ72
Protein name: Membrane-associated phosphatidylinositol transfer protein 2

Regulation collected from pathway and interaction resources:
CREB1 (Cyclic AMP-responsive element-binding protein 1) activates PITPNM2 [SPIKE; PMID 20864035]
PTK2B (Protein-tyrosine kinase 2-beta) acts on PITPNM2 [HPRD, Lit-BM-17, PhosphoPoint; PMID 10022914]
AR (Androgen receptor) regulates transcription of PITPNM2 [HTRIdb; PMID 20610535]
ESR1 (Estrogen receptor) regulates transcription of PITPNM2 [HOCOMOCO, HTRIdb, PAZAR, ReMap, DoRothEA confidence B; PMID 18414489]
FOXP3 (Forkhead box protein P3) regulates transcription of PITPNM2 [HTRIdb; PMID 20554955]

Intercellular roles and location: intracellular